Organism: Escherichia coli O157:H7 str. Sakai
Category: Metabolite Pathway / Metabolic

## Genes in the diagram
folC, folE, nudB, folB, folK, folP, pabC, pabB, pabA, folM

## Compounds and other labels in the diagram
(2-amino-4-hydroxy-7,8-dihydropteridin-6-yl)methyl diphosphate; 4-amino-4-deoxychorismate; 6-hydroxymethyl-7,8-dihydropterin; 7,8-dihydrofolate monoglutamate; 7,8-Dihydroneopterin; 7,8-dihydroneopterin 3'-phosphate; 7,8-dihydroneopterin 3'-triphosphate; 7,8-Dihydropteroic acid; Adenosine diphosphate; Adenosine monophosphate; Adenosine triphosphate; Chorismate; Formic acid; Glycolaldehyde; Guanosine triphosphate; Hydrogen Ion; L-Glutamic acid; L-Glutamine; NADP; NADPH; p-Aminobenzoic acid; Phosphate; Pyrophosphate; Pyruvic acid; Tetrahydrofolic acid; Water

## Summary
The biosynthesis of folic acid begins as a product of purine nucleotides de novo biosynthesis pathway. Purine nucleotides are involved in a reaction with water through a GTP cyclohydrolase 1 protein complex, resulting in a hydrogen ion, formic acid and 7,8-dihydroneopterin 3-triphosphate. The latter compound is dephosphorylated through a dihydroneopterin triphosphate pyrophosphohydrolase resulting in the release of a pyrophosphate, hydrogen ion and 7,8-dihydroneopterin 3-phosphate. The latter product reacts with water spontaneously resulting in the release of a phosphate and a 7,8 -dihydroneopterin. 7,8 -dihydroneopterin reacts with a dihydroneopterin aldolase, releasing a glycoaldehyde and 6-hydroxymethyl-7,9-dihydropterin. Continuing, 6-hydroxymethyl-7,9-dihydropterin is phosphorylated with a ATP-driven 6-hydroxymethyl-7,8-dihydropterin pyrophosphokinase resulting in a (2-amino-4-hydroxy-7,8-dihydropteridin-6-yl)methyl diphosphate. Chorismate is metabolized by reacting with L-glutamine through a 4-amino-4-deoxychorismate synthase resulting in L-glutamic acid and 4-amino-4-deoxychorismate. The latter product is then catalyzed via an aminodeoxychorismate lyase resulting in pyruvic acid, hydrogen ion and p-aminobenzoic acid. (2-amino-4-hydroxy-7,8-dihydropteridin-6-yl)methyl diphosphate and p-aminobenzoic acid react with the help of a dihydropteroate synthase resulting in pyrophosphate and 7,8-dihydropteroic acid. This compound then reacts with L-glutamic acid through an ATP driven bifunctional folylpolyglutamate synthease / dihydrofolate synthease resulting in a 7,8-dihydrofolate monoglutamate. 7,8-dihydrofolate monoglutamate is then reduced via a NADPH mediated dihydrofolate reductase resulting in a tetrahydrofate which will continue and become a metabolite of the folate pathway

## References
PMID 1665332, PMID 8304099, PMID 9278503, PMID 1657895, PMID 1885548, PMID 9097040, PMID 8389741, PMID 16738553, PMID 1325970, PMID 8202364, PMID 8304179, PMID 1522070, PMID 2071583, PMID 1644759, PMID 8905232, PMID 6330050, PMID 8679677, PMID 6350604

Pathway: Folate Biosynthesis (SMP0448750)